RHEA:79683: a ganglioside GM1b + UDP-N-acetyl-alpha-D-galactosamine = a ganglioside GalNAc-GM1b + UDP + H(+)

Left side:
- a ganglioside GM1b [α-N-acetylneuraminosyl-(2→3)-β-D-galactosyl-(1→3)-N-acetyl-β-D-galactosaminyl-(1→4)-β-D-galactosyl-(1→4)-β-D-glucosyl-(1↔1')-ceramide(1−)]: CHEBI:90151; formula C41H66N3O31R2, charge -1; SMILES [1*][C@@H](O)[C@H](CO[C@@H]1O[C@H](CO)[C@@H](O[C@@H]2O[C@H](CO)[C@H](O[C@@H]3O[C@H](CO)[C@H](O)[C@H](O[C@@H]4O[C@H](CO)[C@H](O)[C@H](O[C@]5(C(=O)[O-])C[C@H](O)[C@@H](NC(C)=O)[C@H]([C@H](O)[C@H](O)CO)O5)[C@H]4O)[C@H]3NC(C)=O)[C@H](O)[C@H]2O)[C@H](O)[C@H]1O)NC([2*])=O
- UDP-N-acetyl-alpha-D-galactosamine [UDP-N-acetyl-α-D-galactosamine(2−)]: CHEBI:67138; formula C17H25N3O17P2, charge -2; SMILES CC(=O)N[C@H]1[C@@H](OP(=O)([O-])OP(=O)([O-])OC[C@H]2O[C@@H](n3ccc(=O)[nH]c3=O)[C@H](O)[C@@H]2O)O[C@H](CO)[C@H](O)[C@@H]1O
Right side:
- a ganglioside GalNAc-GM1b [N-acetyl-β-D-galactosaminyl-(1→4)-[N-acetyl-α-neuraminosyl-(2→3)]-β-D-galactosyl-(1→3)-N-acetyl-β-D-galactosaminyl-(1→4)-β-D-galactosyl-(1→4)-β-D-glucosyl-(1↔1')-ceramide(1−)]: CHEBI:141814; formula C49H79N4O36R2, charge -1; SMILES [1*][C@@H](O)[C@H](CO[C@@H]1O[C@H](CO)[C@@H](O[C@@H]2O[C@H](CO)[C@H](O[C@@H]3O[C@H](CO)[C@H](O)[C@H](O[C@@H]4O[C@H](CO)[C@H](O[C@@H]5O[C@H](CO)[C@H](O)[C@H](O)[C@H]5NC(C)=O)[C@H](O[C@]5(C(=O)[O-])C[C@H](O)[C@@H](NC(C)=O)[C@H]([C@H](O)[C@H](O)CO)O5)[C@H]4O)[C@H]3NC(C)=O)[C@H](O)[C@H]2O)[C@H](O)[C@H]1O)NC([2*])=O
- UDP [UDP(3−)]: CHEBI:58223; formula C9H11N2O12P2, charge -3; SMILES O=c1ccn([C@@H]2O[C@H](COP(=O)([O-])OP(=O)([O-])[O-])[C@@H](O)[C@H]2O)c(=O)[nH]1
- H(+) [hydron]: CHEBI:15378; formula H, charge 1; SMILES [H+]
Reaction SMILES (left to right): [1*][C@@H](O)[C@H](CO[C@@H]1O[C@H](CO)[C@@H](O[C@@H]2O[C@H](CO)[C@H](O[C@@H]3O[C@H](CO)[C@H](O)[C@H](O[C@@H]4O[C@H](CO)[C@H](O)[C@H](O[C@]5(C(=O)[O-])C[C@H](O)[C@@H](NC(C)=O)[C@]([H])([C@H](O)[C@H](O)CO)O5)[C@H]4O)[C@H]3NC(C)=O)[C@H](O)[C@H]2O)[C@H](O)[C@H]1O)NC([2*])=O.CC(=O)N[C@H]1[C@@H](OP(=O)([O-])OP(=O)([O-])OC[C@H]2O[C@@H](N3C=CC(=O)NC3=O)[C@H](O)[C@@H]2O)O[C@H](CO)[C@H](O)[C@@H]1O>>[1*][C@@H](O)[C@H](CO[C@@H]1O[C@H](CO)[C@@H](O[C@@H]2O[C@H](CO)[C@H](O[C@@H]3O[C@H](CO)[C@H](O)[C@H](O[C@@H]4O[C@H](CO)[C@H](O[C@@H]5O[C@H](CO)[C@H](O)[C@H](O)[C@H]5NC(C)=O)[C@H](O[C@]5(C(=O)[O-])C[C@H](O)[C@@H](NC(C)=O)[C@]([H])([C@H](O)[C@H](O)CO)O5)[C@H]4O)[C@H]3NC(C)=O)[C@H](O)[C@H]2O)[C@H](O)[C@H]1O)NC([2*])=O.O=C1C=CN([C@@H]2O[C@H](COP(=O)([O-])OP(=O)([O-])[O-])[C@@H](O)[C@H]2O)C(=O)N1.[H+]
Status: preliminary, chemically balanced.
Comment: Both compounds have been experimentally shown but not their conversion. Based on the Beta-1,4 N-acetylgalactosaminyltransferase catalytic activity of enzymes such as B4GALNT1 (Q00973) we infer this reaction takes place.
General form of 1 reaction(s):
- a ganglioside GM1b (d18:1(4E)) + UDP-N-acetyl-alpha-D-galactosamine = a ganglioside GalNAc-GM1b (d18:1(4E)) + UDP + H(+) (RHEA:79975)
